Glycan: VI2Fuc-nLc6
KEGG glycan G00071
Also called: (Gal)3 (Glc)1 (GlcNAc)2 (LFuc)1 (Cer)1

## Properties
* Mass: 1201.1 (Cer)
* Composition: (Gal)3 (Glc)1 (GlcNAc)2 (LFuc)1 (Cer)1

## Reactions
* GDP-L-fucose + nLc6Cer <=> GDP + VI2Fuc-nLc6 (R06035, EC 2.4.1.69)
* GDP-L-fucose + VI2Fuc-nLc6 <=> GDP + G00081 (R06076, EC 2.4.1.152, 2.4.1.65)
* UDP-D-galactose + VI2Fuc-nLc6 <=> UDP + G00083 (R06190, EC 2.4.1.37)
* UDP-N-acetyl-D-galactosamine + VI2Fuc-nLc6 <=> UDP + G00072 (R06193, EC 2.4.1.40)

## Pathways
* Glycosphingolipid biosynthesis - lacto and neolacto series (map00601)

## Classification
* Lipids > SP  Sphingolipids > SP05 Neutral glycosphingolipids > SP0505 Galbeta1-4GlcNAcbeta1-3Galbeta1-4Glc- (Neolacto series)
* Glycan epitopes [br08111.html]

## Cross-references
* CCSD:  1265 1266 1267 8604 8760 9038 9133 9302 11628 11804 11918
* 12388 13264 16201 16456 19314 23138 23903
* GlycomeDB: 1838
* JCGGDB: JCGG-STR009017
* LipidBank: GSG1175

## References
* Holmes EH et al. Synthesis of type 1 and 2 lacto series glycolipid antigens in human colonic adenocarcinoma and derived cell lines is due to activation of a normally unexpressed beta 1----3N-acetylglucosaminyltransferase. J Biol Chem 262:15649-58 (1987) PMID:2960671
